MNXR174970: L Glycinilglycine Gly Gly transport via ABC system periplasm

Reaction: H(+) [side 1] + ADP [side 1] + glycylglycine [side 1] + phosphate [side 1] = ATP [side 1] + glycylglycine [side 2] + H2O [side 1]
Mass and charge balanced. Transport between compartments.
EC numbers: 3.6.3.23 (Transferred entry: 7.4.2.6)

The same reaction in each source database:
- BiGG GLYGLYabcpp (L Glycinilglycine Gly Gly transport via ABC system periplasm): ADP C10H12N5O10P2 [cytosol] + H+ [cytosol] + Phosphate [cytosol] + Glycylglycine C4H8N2O3 [cytosol] = ATP C10H12N5O13P3 [cytosol] + H2O H2O [cytosol] + Glycylglycine C4H8N2O3 [periplasm]
- ModelSEED rxn18659 (oligopeptide-transporting ATPase; 3.6.3.23-RXN.ce.metaexp.GLYCYLGLYCINE_GLYCYLGLYCINE; ATP phosphohydrolase (oligopeptide-importing); oligopeptide permease): H2O [inside] + ATP [inside] + Glycylglycine [outside] = ADP [inside] + Phosphate [inside] + H+ [inside] + Glycylglycine [inside]
